One subsystem of iCstrKCNa01FB23 (BioModels MODEL2304270005), a genome-scale metabolic model of Corynebacterium striatum: 10 reactions and 8 genes.

- 5-Amino-6-(5'-phosphoribosylamino)uracil + H+ + NADPH => 5-Amino-6-(5'-phosphoribitylamino)uracil + NADP+ in the cytosol. 5-amino-6-(5-phosphoribosylamino)uracil reductase (EC 1.1.1.193), encoded by WP_086891269.
- 5-Amino-6-(5'-phosphoribitylamino)uracil + H2O => 4-(1-D-Ribitylamino)-5-aminouracil + Phosphate in the cytosol. Pyrimidine phosphatase (EC 3.1.3.-), no gene assigned.
- 4-(1-D-Ribitylamino)-5-aminouracil + 3,4-dihydroxy-2-butanone 4-phosphate => 6,7-Dimethyl-8-(1-D-ribityl)lumazine + 2 H2O + Phosphate in the cytosol. Riboflavin synthase (EC 2.5.1.78), encoded by WP_086891449 and WP_086891451.
- 2 6,7-Dimethyl-8-(1-D-ribityl)lumazine => 4-(1-D-Ribitylamino)-5-aminouracil + Riboflavin in the cytosol. Riboflavin synthase (EC 2.5.1.9), encoded by WP_086891449 and WP_086891451.
- ATP + Riboflavin => ADP + FMN + H+ in the cytosol. Riboflavin kinase (EC 2.7.1.26), encoded by WP_086891184 or WP_086891404.
- ATP + FMN + H+ => FAD + Diphosphate in the cytosol. FMN adenylyltransferase (EC 2.7.7.2), encoded by WP_086891184.
- FMN + H+ + NADH => Reduced FMN + NAD+ in the cytosol. FMN reductase (EC 1.5.1.42), encoded by WP_086890375 or WP_086890484 or WP_086891297.
- FMN + H+ + NADPH => Reduced FMN + NADP+ in the cytosol. FMN reductase (EC 1.5.1.39), encoded by WP_086890375 or WP_086891297.
- D-Ribulose 5-phosphate => 3,4-dihydroxy-2-butanone 4-phosphate + Formate + H+ in the cytosol. 3,4-Dihydroxy-2-butanone-4-phosphate synthase (EC 4.1.99.12), no gene assigned.
- GTP + 3 H2O => 2,5-Diamino-6-(ribosylamino)-4-(3H)-pyrimidinone 5'-phosphate + Formate + 2 H+ + Diphosphate in the cytosol. GTP cyclohydrolase II (25drapp) (EC 3.5.4.25), no gene assigned.

Subsystem: Riboflavin metabolism